MNXR206133: reaction in the MetaNetX namespace

Reaction: N-acetyl-beta-neuraminate (MNXM1106047) + Ganglioside GM2 (d18:1/12:0) (MNXM1371871) = GD2 (MNXM1563988) + H2O (WATER)
Not balanced or not checked.
Compounds:
- N-acetyl-beta-neuraminate (MNXM1106047; chebi:58705), C11H18NO9, charge -1, SMILES CC(=O)N[C@H]1[C@H]([C@H](O)[C@H](O)CO)O[C@](O)(C(=O)[O-])C[C@@H]1O
- Ganglioside GM2 (d18:1/12:0) (MNXM1371871; chebi:177482), C61H109N3O26, charge 0, SMILES CCCCCCCCCCCCC/C=C/[C@@H](O)[C@H](CO[C@@H]1O[C@H](CO)[C@@H](O[C@@H]2O[C@H](CO)[C@H](O[C@@H]3O[C@H](CO)[C@H](O)[C@H](O)[C@H]3NC(C)=O)[C@H](O[C@]3(C(=O)O)C[C@H](O)[C@@H](NC(C)=O)C([C@H](O)[C@H](O)CO)O3)[C@H]2O)[C@H](O)[C@H]1O)NC(=O)CCCCCCCCCCC
- GD2 (MNXM1563988; vmhM:gd2_hs), C61H101N4O34*, charge -2, SMILES [*]C(=O)N[C@@H](CO[C@@H]1O[C@H](CO)[C@@H](O[C@@H]2O[C@H](CO)[C@H](O[C@@H]3O[C@H](CO)[C@H](O)[C@H](O)[C@H]3NC(C)=O)[C@H](O[C@]3(C(=O)[O-])C[C@H](O)[C@@H](NC(C)=O)C([C@H](O)[C@@H](CO)O[C@]4(C(=O)[O-])C[C@H](O)[C@@H](NC(C)=O)C([C@H](O)[C@H](O)CO)O4)O3)[C@H]2O)[C@H](O)[C@H]1O)[C@H](O)/C=C/CCCCCCCCCCCCC
- H2O (WATER; mnx:WATER), H2O, charge 0, SMILES [H]O[H]

The same reaction in each source database:
- VMH NEU37e: Water + GD2 => N-acetylneuraminate + N-acetyl-beta-D-galactosaminyl-(1->4)-[alpha-N-acetylneuraminosyl-(2->3)]-beta-D-galactosyl-beta-D-glucosyl-(11)-ceramide ani...
